Caption: Cholesterol synthesis pathway, associated diseases and putative pathogenic mechanisms (reviewed in refs. , and ). Blockade of the C14 sterol step might lead to an accumulation of precursors with subsequent up or downregulation. This accumulation could affect important pathways such as farnesylation, heme and ubiquinone synthesis, or even the first hydroxyl methyl glutaryl CoA reduction step. Equally or more likely might be a deficiency in downstream products. LBR catalyzes an early step in post-squalene cholesterol synthesis. Failure in this step might subsequently result in different amounts or composition of derivates from intermediate steps, such as meiosis activating sterols, oxysterols, vitamin D, and finally of the end-product cholesterol and its derivates bile acids and steroid hormones. Cholesterol is a major component of membranes and lipid rafts and is produced in significant amounts by the fetus itself. Insufficient amounts and altered membrane composition could impair fetal development. Greenberg dysplasia could even feature a modified hedgehog pathway, as a result of cholesterol modification. Hedgehog proteins are modified by cholesterol. Altered hedgehog signaling was shown in other diseases of the post-squalene pathway and mutations in genes of the hedgehog pathway cause a number of skeletal defects. These defects include brachydactyly and polydactyly that are also seen in Greenberg dysplasia. Impaired vitamin D metabolism might be another potential effector in Greenberg dysplasia since LBR affects a step upstream of the vitamin D precursor 7-dehydrocholesterol. Vitamin D is essential for bone development. Vitamin D is produced in significant amounts in the placenta and the fetus itself. Though to our knowledge, whether or not there is de novo synthesis of vitamin D in the fetus is not entirely clear; however, at least locally such synthesis might be possible. There are overlapping pathophysiologic and histologic findings in Greenberg dysplasia, rickets in children, and osteomalacia in adults. Skeletal mineralization depends on the presence of sufficient amounts of calcium and phosphate at the sites of mineralization. Furthermore, chondrocytes, osteoblasts and collagen matrix must position and function properly. Mineralization occurs in chondrocytes. If osteoblasts produce more matrix than the chondrocytes can mineralize, rickets or osteomalacia can develop. Similar mechanisms could be operative in a very early stage of skeletal development in Greenberg dysplasia. The imbalance could either be due to absence or mal-position of calcium by vitamin D deficiency or by abnormal chondrocyte function. In addition, rickets show inadequate mineralization of the chondrocyte matrix in the growth plates. In both rickets and Greenberg dysplasia there is a disorganization or complete failure of chondrocytes to form chondrocyte columns. Epiphyses are stippled, growth of long bones is impaired in both conditions. Osteomalacia is also seen in neurofibromatosis and as a complication of anticonvulsive therapy.
Paper: Mutations causing Greenberg dysplasia but not Pelger anomaly uncouple enzymatic from structural functions of a nuclear membrane protein. Peter Clayton, et al. Nucleus. 2010 Jul-Aug;1(4):354-366. PMC3027044, Figure 7
Pathway figure: Cholesterol synthesis pathway, associated diseases and putative pathogenic mechanisms (reviewed in refs
